Biological interaction networking of identified HCAECs phosphoproteins in KD
Phosphorylated proteomics analysis of human coronary artery endothelial cells stimulated by Kawasaki disease patients serum. Shui-Ming Li, et al. BMC Cardiovasc Disord. 2019;19:21. PMC6337789, F2

Biological interaction networking of identified HCAECs phosphoproteins in KD. Proteins of the network were differentially expressed phosphoproteins of HCAECs of KD which were functionally enriched based on KEGG pathway

Text mining of the figure suggests these Homo sapiens genes: AKT1S1, RING1, MYBBP1A, PML, ELAVL1, NUP98, MYO1C, DDX3X, ABL1, NCK1, CAP1, TPR, PRP4K, PAK2, SRSF4, ARHGEF6, UBR5, MAPK1, PSMA5, PAPOLA, NELFB, POLR2A, COPS5, PEA15, CDKN1A, FZR1, ERCC5, WTAP, CALD1, MCM2, PECAM1, HSPB1, EMD, VCL, ITGA5
Text mining of the figure suggests these Mus musculus genes: Akt1s1, Ring1, Mybbp1a, Pml, Elavl1, Nup98, Myo1c, Ddx3x, Abl1, Nck1, Cap1, Tpr, Prpf4b, Pak2, Srsf4, Arhgef6, Ubr5, Mapk1, Psma5, Papola, Nelfb, Polr2a, Cops5, Cdkn1a, Fzr1, Ercc5, Wtap, ap, Apk, Cald1, Mcm2, Pecam1, Hspb1, Emd, Vcl, Itga5
